L-serine biosynthetic process (Mouse)
GO-CAM causal activity model. Organism: Mus musculus.

Activities:
1. phosphoglycerate kinase activity, enabled by Pgk1 [direct assay: PMID 4817529]
   occurs in: cytosol [PMID 33274589]
   part of: glycolytic process [PMID 30174313]
   provides input for step 2 (Phgdh phosphoglycerate dehydrogenase activity) [direct assay: PMID 4284887]

2. phosphoglycerate dehydrogenase activity, enabled by Phgdh [mutant phenotype: PMID 30017355]
   NAD(1-) + 3-phosphonato-D-glycerate(3-) => hydron + 3-phosphonooxypyruvic acid + NADH(2-)
   occurs in: cytosol [PMID 14645240, PMID 4284887]
   part of: L-serine biosynthetic process [PMID 14645240, PMID 27476977]
   provides input for step 3 (Psat1 O-phospho-L-serine:2-oxoglutarate transaminase activity)

3. O-phospho-L-serine:2-oxoglutarate transaminase activity, enabled by Psat1 [mutant phenotype: PMID 27476977]
   L-glutamate(1-) + 3-phosphonooxypyruvic acid => O-phospho-L-serine + 2-oxoglutarate(2-)
   occurs in: cytosol [PMID 4284887]
   part of: L-serine biosynthetic process [PMID 25503742, PMID 27476977]
   provides input for step 4 (Psph L-phosphoserine phosphatase activity)

4. L-phosphoserine phosphatase activity, enabled by Psph [direct assay: PMID 4284887, PMID 4309589]
   water + O-phospho-L-serine => L-serine zwitterion + hydrogenphosphate
   occurs in: cytosol [PMID 4284887]
   part of: L-serine biosynthetic process [PMID 27476977, PMID 4284887]
   small-molecule inhibitor (-): L-serine zwitterion [PMID 4309589]
   is causally upstream of step 5 (Serinc1 molecular carrier activity)

5. molecular carrier activity, enabled by Serinc1 [sequence orthology: PMID 16120614]
   ends in: plasma membrane
   occurs in: plasma membrane [PMID 16120614]
   primary input: L-serine zwitterion
   starts from: cytosol

Gene products: Pgk1, Phgdh, Psat1, Psph, Serinc1